Compound: PhrA pentapeptide
KEGG compound C21231

Properties:
Sequence: Ala Arg Asn Gln Thr
Type: Peptide
Organism: Bacillus subtilis [BSU:BSU12440]

Pathways:
Quorum sensing (map02024)

Cross-references:
PubChem: 316933512
